Cyclosporine
Gallus gallus, Comparative Toxicogenomics Database, MeSH D016572

Interactions in context:
- Cyclosporine inhibits the reaction [Ionomycin results in increased expression of BMP2 mRNA] (PMID 17279577)
